Curated chemical-gene interactions, Comparative Toxicogenomics Database
Organism: Homo sapiens

Interactions in context:
- DHRS11 protein results in increased reduction of the compound (PMID 30926317)

Compound: Dehydrocholic Acid (MeSH D003685)
